Pathway figure: Overview of gene network enrichment analysis
Paper: A Systems Biology Approach Identifies Inflammatory Abnormalities Between Mouse Strains Prior to Development of Metabolic Disease. Marcelo A. Mori, et al. Diabetes. 2010 Nov;59(11):2960-2971. PMC2963557, F1

Caption: Overview of gene network enrichment analysis. Individual comparisons of B6 and 129 mice were performed in different tissue types (adipose, skeletal muscle, and liver), ages (6 weeks and 6 months), and diets (high fat, low fat, and standard chow). A: For each comparison, a differential expression significance value was determined for each gene, converted to a z score, and mapped onto a network of protein-protein interactions. The colors in the network represent the different ranges of z scores. B: A stochastic search algorithm () was then applied to search for subnetworks with high mean z score (high significance). Each application of the algorithm identifies one subnetwork; hence, to detect a multitude of subnetworks, the algorithm was run many times. The consensus among these subnetworks represented approximations of the true, differentially active network in B6 vs. 129 mice. C: A membership in differentially active subnetwork (MAN) score was determined for each gene. MAN scores are P values and represent the probability of genes to belong to the true, differentially active network. This score was calculated as the random chance probability that the gene is detected in the observed number of subnetworks computed over permutations of the data. D: Biological processes and pathways were tested for enrichment in genes with high MAN scores. Statistically significant pathways and processes were predicted to be differentially active in B6 vs. 129 mice. E: For each significant process and pathway, a network visualization was generated to aid interpretation.
